bZIP transcription factor complex, ATF2-ATF3
Organism: Homo sapiens
Complex Portal accession: CPX-6407
Also called: ATF2-ATF3 transcription factor complex
Assembly: Heterodimer

Transcription factor complex which binds to a specific DNA consensus sequence to regulate transcription. The DNA recognition sequence depends on the composition of the bZIP dimer with the complex either binding to the preferred region of one of the partners or to a novel bZIP cognate site.

Properties: Dimerization is mediated by the basic leucine-zipper (bZIP) 60-80 amino acid domain, consisting of a highly conserved DNA binding basic region and a more diversified leucine zipper dimerization region. The latter domain adopts an alpha helical structure where leucine, or leucine-like, side chains line up on the same side of the helix and interact with the alpha helix of the leucine zipper of the other family member to enable dimer formation. DNA binding specificity appears to be linked to low-affinity binding sites which guide transcription factors to their cognate target sites.

Gene Ontology: regulation of transcription by RNA polymerase II (GO:0006357); nucleus (GO:0005634); RNA polymerase II transcription regulatory region sequence-specific DNA binding (GO:0000977); DNA-binding transcription factor activity, RNA polymerase II-specific (GO:0000981); RNA polymerase II transcription regulator complex (GO:0090575)

Components:
ATF2 (Cyclic AMP-dependent transcription factor ATF-2, UniProt P15336), 1 copy
ATF3 (Cyclic AMP-dependent transcription factor ATF-3, UniProt P18847), 1 copy

Evidence: physical interaction evidence used in manual assertion (ECO:0000353); intact:EBI-10891768
References: PMID 31799611, PMID 28186491, PMID 23661758, PMID 20102225